hsa-miR-4684-5p
Mus musculus, miRTarBase

Content: experimentally tested microRNA to target interactions; genes are those of the organism named

Weak evidence from HITS-CLIP聽, PMID 24038734 (1):
- H6pd (hexose-6-phosphate dehydrogenase (glucose 1-dehydrogenase))
